MNXR155340: reaction in the MetaNetX namespace

Reaction: Cobalt-precorrin-7 (MNXM1092648) + S-adenosyl-L-homocysteine (MNXM1102167) + CO2 (MNXM13) = S-adenosyl-L-methionine (MNXM1363767) + precorrin-6B (MNXM729283)
Not balanced or not checked.
Compounds:
- Cobalt-precorrin-7 (MNXM1092648; biggM:cbpcr7), C44H57CoN4O14, charge 1, SMILES CC1=C(CCC(=O)O)C2=[N+]3[C@@]1(C)CC1=C(CCC(=O)O)[C@](C)(CC(=O)O)C4=[N+]1[Co-2]31N3C(=C4)[C@@H](CCC(=O)O)[C@](C)(CC(=O)O)[C@]3(C)[C@H]3[C@H](CC(=O)O)[C@@](C)(CCC(=O)O)C(=[N+]31)C2C
- S-adenosyl-L-homocysteine (MNXM1102167; chebi:57856), C14H20N6O5S, charge 0, SMILES NC1=NC=NC2=C1N=CN2[C@@H]1O[C@H](CSCC[C@H]([NH3+])C(=O)[O-])[C@@H](O)[C@H]1O
- CO2 (MNXM13; chebi:16526), CO2, charge 0, SMILES O=C=O
- S-adenosyl-L-methionine (MNXM1363767; chebi:59789), C15H23N6O5S, charge 1, SMILES C[S+](CC[C@H]([NH3+])C(=O)[O-])C[C@H]1O[C@@H](N2C=NC3=C2N=CN=C3N)[C@H](O)[C@@H]1O
- precorrin-6B (MNXM729283; chebi:58532), C44H50N4O16, charge -6, SMILES C[C@@]1(CC(=O)[O-])C2=NC(=C1CCC(=O)[O-])C[C@]1(C)[NH2+]/C(=C\C3=N[C@H]([C@H](CC(=O)[O-])[C@@]3(C)CCC(=O)[O-])[C@]3(C)[NH2+]/C(=C\2)[C@@H](CCC(=O)[O-])[C@]3(C)CC(=O)[O-])C(CCC(=O)[O-])=C1CC(=O)[O-]

The same reaction in each source database:
- BiGG CP7MT: S-Adenosyl-L-homocysteine + CO2 CO2 + Cobalt-precorrin-7 = S-Adenosyl-L-methionine + 7 H+ + Cobalt-dihydro-precorrin 6
